3CL protease in modulating host cell-death pathways
The coronavirus 3CL protease: Unveiling its complex host interactions and central role in viral pathogenesis. Yecheng Zhang, et al. Virol Sin. 2025 Aug;40(4). PMC12414386, F5

Roles of 3CL protease in modulating host cell-death pathways. In the context of host cell death, the 3CL protease plays a pivotal regulatory role in both pyroptosis and apoptosis. A In the case of pyroptosis, the 3CL protease directly cleaves NLRP12, potentially increasing cytokine production and inflammatory responses. Additionally, the 3CL protease cleaves NLRP1 and CARD8, triggering inflammasome activation and leading to pyroptosis. Paradoxically, the 3CL protease also cleaves GSDMD (at Q193 and Q29), thereby inhibiting pyroptosis, which may represent a common viral evasion strategy. B Regarding apoptosis, the SUD2-3CL complex downregulates Bcl2, which enhances apoptosis in respiratory cells. Furthermore, 3CL protease also represses p53 transcriptional activity. C Additionally, the cleavage of TDP-43 by 3CL protease leads to neuroinflammation

Candidate Homo sapiens genes, from OCR of the figure and alias matching: GSDMD, FADD, NLRP1, CARD8, NLRP3, NLRP12, BAX
